Protein: Slc6a9 (solute carrier family 6 (neurotransmitter transporter, glycine), member 9)
Species: Mus musculus
Database: PhosphoSitePlus regulatory sites
Protein type: Membrane protein, integral; Membrane protein, multi-pass; Transporter, SLC family
UniProt: P28571

Modified sites with a known effect (1):
- S690 phosphorylation: GSSRFQDsRI_____ | function: molecular association, regulation | protein binding: PSD-95 (disrupted) | PMID 31741150
